all-trans-undecaprenyl diphosphate (cpd25775) in ModelSEED biochemistry

formula C55H90O7P2, charge -2, mass 926.0; SMILES CC(C)=CCC/C(C)=C/CC/C(C)=C/CC/C(C)=C/CC/C(C)=C/CC/C(C)=C/CC/C(C)=C/CC/C(C)=C/CC/C(C)=C/CC/C(C)=C/CC/C(C)=C/COP(=O)([O-])OP(=O)([O-])O; InChIKey NTXGVHCCXVHYCL-RDQGWRCRSA-L

Synonyms: (2E,6E,10E,14E,18E,22E,26E,30E,34E,38E)-3,7,11,15,19,23,27,31,35,39,43-undecamethyltetratetraconta-2,6,10,14,18,22,26,30,34,38,42-undecaen-1-yl diphosphate; all-trans-undecaprenyl diphosphate trianion

MetaCyc CPD-9649; ChEBI 57995

Formed in:
- 2 D-Man-beta-(1->4)-GlcA-beta-(1->2)-D-Man-alpha-(1->3)-D-Glc-beta-(1->4)-D-Glc-alpha-1-diphospho-ditrans,octacis-undecaprenol <=> H+ + xanthan dimer + all-trans-undecaprenyl diphosphate (rxn22147)
- 8 Isopentenyldiphosphate + Farnesyldiphosphate => 8 PPi + all-trans-undecaprenyl diphosphate (rxn25383, EC 2.5.1.-, 2.5.1.M1)
- Isopentenyldiphosphate + all-trans-Decaprenyl diphosphate => PPi + all-trans-undecaprenyl diphosphate (rxn30652)
Consumed in:
- H+ + 1-4-Dihydroxy-2-naphthoate + all-trans-undecaprenyl diphosphate => CO2 + PPi + DMKH2-11 (rxn21347, EC 2.5.1.74)